RNF40 (ring finger protein 40)
Homo sapiens, CollecTRI2

Regulator class: candidate transcription cofactor
Content: signed links from curated resources and from text mining of abstracts (ExTRI2); counts in brackets are statements of an increase or a decrease

Activated targets (2):
- TP53 (tumor protein p53): ExTRI2; PMID 33868474
- VDR (vitamin D receptor): ExTRI2 (2 up, 0 down); PMID 37422774

Repressed targets (2):
- EZH2 (enhancer of zeste 2 polycomb repressive complex 2 subunit): ExTRI2 (1 up, 1 down); PMID 32341358, 28209164
- FOXL2 (forkhead box L2): ExTRI2; PMID 28209164

Targets with no sign in the literature, given a positive sign by the database's default rules (5):
- FHIT (fragile histidine triad diadenosine triphosphatase): ExTRI2; PMID 36637791
- MAFA (MAF bZIP transcription factor A): ExTRI2; PMID 31186351, 9625357
- SLC2A2 (solute carrier family 2 member 2): ExTRI2; PMID 31186351, 9625357
- TNFSF11 (TNF superfamily member 11): ExTRI2; PMID 32901120
- UCP2 (uncoupling protein 2): ExTRI2; PMID 31186351
